Research progress on the therapeutic effects of effective components of traditional Chinese medicine in the treatment of gastric cancer precursors through modulation of multiple signaling pathways
Research progress on the therapeutic effects of effective components of traditional Chinese medicine in the treatment of gastric cancer precursors through modulation of multiple signaling pathways. Lichao Han, et al. Front Oncol. 2025;15(NA). PMC12127168, F6

The interaction of key factors upstream and downstream in the JAK/STAT signaling pathway

Candidate Homo sapiens genes, from OCR of the figure and alias matching: JAK1, TYK2, JAK2, STAT2, GRB2
